LiuR regulon
Oceanicaulis alexandrii HTCC2633, RegPrecise 3

Biological process: Branched-chain amino acid degradation
Regulator family: MerR
Regulator locus tag: OA2633_06094
Regulog: LiuR - Rhodobacterales
Regulator type: Transcription factor
Regulation mode: repressor
Size: 8 genes in 1 operons
Method: comparative genomics reconstruction; positions are relative to the first gene's start codon

Regulated operons:
- liuR-acdH-acdL-OA2633_06079-acdA-OA2633_06069-OA2633_06064-acdB. Site: GTTGACGTTCACGTCAAG at -36 (score 5.9). Genes: liuR (OA2633_06094): Predicted transcriptional regulator LiuR of leucine degradation pathway, MerR family; acdH (OA2633_06089): Acyl-CoA dehydrogenase (EC 1.3.99.3); acdL (OA2633_06084): acyl-CoA dehydrogenase; OA2633_06079: hypothetical protein; acdA (OA2633_06074): 3-ketoacyl-CoA thiolase (EC 2.3.1.16) @ Acetyl-CoA acetyltransferase (EC 2.3.1.9); OA2633_06069: hypothetical protein; OA2633_06064: hypothetical protein; acdB (OA2633_06059): Enoyl-CoA hydratase [isoleucine degradation] (EC 4.2.1.17) / 3-hydroxyacyl-CoA dehydrogenase (EC 1.1.1.35) / 3-hydroxybutyryl-CoA epimerase (EC 5.1.2.3).
